The DUF2177 (DUF2177) Family (TC 9.B.309)
=========================================

Transporter Classification Database family. Class 9: Incompletely Characterized Transport Systems; subclass 9.B: Putative transport proteins. 5 transport systems.

9.B.309.1.1  Uncharacterized protein of 124 aas and 4 TMSs.
  Example: UP of Phaeocystis globosa virus
  Protein: YP_008052697.1 - hypothetical protein PGCG_00386 - Phaeocystis globosa virus - 3 TMS

9.B.309.1.2  Uncharacterized DUF2177 family protein of 139 aas and 4 TMSs.
  Example: UP of Planctomicrobium piriforme
  Protein: WP_092049080.1 - DUF2177 family protein - Planctomicrobium piriforme - 4 TMS

9.B.309.1.3  Uncharacterized protein of 137 aas and 4 TMSs.
  Example: UP of Monaibacterium marinum
  Protein: WP_097928324.1 - DUF2177 family protein - Monaibacterium marinum - 4 TMS

9.B.309.1.4  DUF2177 protein of 149 aas and 4 TMSs.
  Example: DUF2177 protein of Timonella senegalensis
  Protein: WP_019148264.1 - DUF2177 family protein - Timonella senegalensis - 4 TMS

9.B.309.1.5  Uncharacterized protein of 125 aas and 4 TMSs.
  Example: UP of Emiliania huxleyi virus 86
  Protein: YP_294138.1 - hypothetical protein EhV380 - Emiliania huxleyi virus 86 - 4 TMS